Organism: Homo sapiens
Source: DIANA-TarBase

Experimentally supported targets (60):
- ADNP2 (ADNP homeobox 2)
- APCDD1L (APC down-regulated 1 like)
- APLP2 (amyloid beta precursor like protein 2)
- ARPP19 (cAMP regulated phosphoprotein 19)
- ATP2A3 (ATPase sarcoplasmic/endoplasmic reticulum Ca2+ transporting 3)
- ATXN1 (ataxin 1)
- BNIP3L (BCL2 interacting protein 3 like)
- BRPF1 (bromodomain and PHD finger containing 1)
- CD200 (CD200 molecule)
- DHCR24 (24-dehydrocholesterol reductase)
- EPHA4 (EPH receptor A4)
- FHL2 (four and a half LIM domains 2)
- FMO5 (flavin containing dimethylaniline monoxygenase 5)
- GABARAPL2 (GABA type A receptor associated protein like 2)
- GNAI2 (G protein subunit alpha i2)
- GPBP1 (GC-rich promoter binding protein 1)
- HCFC1 (host cell factor C1)
- HM13 (histocompatibility minor 13)
- HSPG2 (heparan sulfate proteoglycan 2)
- IGFBP3 (insulin like growth factor binding protein 3)
- KCNK6 (potassium two pore domain channel subfamily K member 6)
- KPNB1 (karyopherin subunit beta 1)
- MAGED1 (MAGE family member D1)
- MAP2 (microtubule associated protein 2)
- MAPK1IP1L (mitogen-activated protein kinase 1 interacting protein 1 like)
- MARCHF8 (membrane associated ring-CH-type finger 8)
- MBTPS2 (membrane bound transcription factor peptidase, site 2)
- MSH3 (mutS homolog 3)
- MYC (MYC proto-oncogene, bHLH transcription factor)
- NCOR1 (nuclear receptor corepressor 1)
- NOTCH2 (notch receptor 2)
- NPLOC4 (NPL4 homolog, ubiquitin recognition factor)
- NSD2 (nuclear receptor binding SET domain protein 2)
- NUP155 (nucleoporin 155)
- PCMTD2 (protein-L-isoaspartate (D-aspartate) O-methyltransferase domain containing 2)
- PEG10 (paternally expressed 10)
- PGM3 (phosphoglucomutase 3)
- PIM1 (Pim-1 proto-oncogene, serine/threonine kinase)
- PLXND1 (plexin D1)
- RANBP2 (RAN binding protein 2)
- RGS5 (regulator of G protein signaling 5)
- RLF (RLF zinc finger)
- ROCK2 (Rho associated coiled-coil containing protein kinase 2)
- RPLP1 (ribosomal protein lateral stalk subunit P1)
- RSRC1 (arginine and serine rich coiled-coil 1)
- SEC24A (SEC24 homolog A, COPII component)
- SERPINA1 (serpin family A member 1)
- SUZ12 (SUZ12 polycomb repressive complex 2 subunit)
- TAF8 (TATA-box binding protein associated factor 8)
- TBL1XR1 (TBL1X/Y related 1)
- THBS1 (thrombospondin 1)
- TMSB10 (thymosin beta 10)
- TRIM68 (tripartite motif containing 68)
- TULP4 (TUB like protein 4)
- TUSC2 (tumor suppressor 2, mitochondrial calcium regulator)
- UBE4A (ubiquitination factor E4A)
- URI1 (URI1 prefoldin like chaperone)
- USP53 (ubiquitin specific peptidase 53)
- WDR6 (WD repeat domain 6)
- YWHAZ (tyrosine 3-monooxygenase/tryptophan 5-monooxygenase activation protein zeta)

microRNA: hsa-miR-548au-3p
